A KEGG module

[Reaction steps]
(1) Ammonia => Carbamoyl phosphate. 2 ATP + Ammonia + CO2 + H2O <=> 2 ADP + Orthophosphate + Carbamoyl phosphate (R00149, EC 6.3.4.16); catalysed by carbamoyl-phosphate synthase (ammonia) (CPS1, K01948). Genes: human CPS1.
(2) Carbamoyl phosphate + L-Ornithine => L-Citrulline. Carbamoyl phosphate + L-Ornithine <=> Orthophosphate + L-Citrulline (R01398, EC 2.1.3.3); catalysed by ornithine carbamoyltransferase (OTC, argF, K00611). Genes: human OTC; budding yeast ARG3; Arabidopsis OTC; E. coli argF, argI.
(3) L-Citrulline + L-Aspartate => N-(L-Arginino)succinate. ATP + L-Citrulline + L-Aspartate <=> AMP + Diphosphate + N-(L-Arginino)succinate (R01954, EC 6.3.4.5); catalysed by argininosuccinate synthase (argG, ASS1, K01940). Genes: human ASS1; budding yeast ARG1; Arabidopsis AT4G24830; E. coli argG.
(4) N-(L-Arginino)succinate => L-Arginine + Fumarate. N-(L-Arginino)succinate <=> Fumarate + L-Arginine (R01086, EC 4.3.2.1); catalysed by argininosuccinate lyase (argH, ASL, K01755), argininosuccinate lyase / amino-acid N-acetyltransferase (argHA, K14681). Genes: human ASL; budding yeast ARG4; Arabidopsis AT5G10920; E. coli argH.
(5) L-Arginine => L-Ornithine + Urea. L-Arginine + H2O <=> L-Ornithine + Urea (R00551, EC 3.5.3.1); catalysed by arginase (rocF, arg, K01476). Genes: human ARG1, ARG2; budding yeast CAR1; Arabidopsis ARGAH2, ARGAH1.

[Required orthologs, block by block]
(1) carbamoyl-phosphate synthase (ammonia) (CPS1, K01948)
(2) ornithine carbamoyltransferase (OTC, argF, K00611)
(3) argininosuccinate synthase (argG, ASS1, K01940)
(4) argininosuccinate lyase (argH, ASL, K01755) or argininosuccinate lyase / amino-acid N-acetyltransferase (argHA, K14681)
(5) arginase (rocF, arg, K01476)

[Logical definition]
K01948 K00611 K01940 (K01755,K14681) K01476

The module described above: Urea cycle
KEGG module M00029
Class: Pathway modules > Amino acid metabolism > Arginine and proline metabolism

[Pathways]
Arginine biosynthesis (map00220)
Metabolic pathways (map01100)
Biosynthesis of amino acids (map01230)
